Leukoencephalopathy with vanishing white matter
KEGG disease H00869
Also called: Vanishing white matter disease
Category: Nervous system disease

Leukoencephalopathy with vanishing white matter (VWM), also referred to as childhood ataxia with diffuse central nervous system hypomyelination (CACH), is one of the most prevalent inherited childhood disorders of cerebral white matter. This autosomal recessive progressive neurological disorder usually begins in early childhood, but a wide spectrum of clinical severity is now recognized from fatal infantile forms such as Cree leukoencephalopathy to mild later-onset forms associated with ovarian failure. The principal findings are cerebellar ataxia and spasticity with relative preservation of mental abilities. Nearly all patients have mutations in any of the 5 genes encoding the eukaryotic translation initiation factor eIF2B. Mutated eIF2B could impair the ability of cells to regulate protein synthesis, especially under conditions of cell stress.

[Genes]
  (VWM1) EIF2B1 (eukaryotic translation initiation factor 2B subunit alpha)
  (VWM2) EIF2B2 (eukaryotic translation initiation factor 2B subunit beta)
  (VWM3) EIF2B3 (eukaryotic translation initiation factor 2B subunit gamma)
  (VWM4) EIF2B4 (eukaryotic translation initiation factor 2B subunit delta)
  (VWM5) EIF2B5 (eukaryotic translation initiation factor 2B subunit epsilon)

[Pathways]
  Nucleocytoplasmic transport (hsa03013)

[Parent group]
  Progressive leukoencephalopathy

[Subgroups]
  Childhood ataxia with diffuse central nervous system hypomyelination (CACH)
  Cree leukoencephalopathy (CLE)

[Classification]
  Human diseases in ICD-11 classification > 08 Diseases of the nervous system > Multiple sclerosis or other white matter disorders > 8A44  Leukodystrophies

[Cross-references]
  ICD-11: 8A44.3
  MeSH: D056784
  OMIM: 603896 620312 620313 620314 620315

[References]
  Pronk JC et al. Vanishing white matter disease: a review with focus on its genetics. Ment Retard Dev Disabil Res Rev 12:123-8 (2006) doi:10.1002/mrdd.20104
  Bugiani M et al. Leukoencephalopathy with vanishing white matter: a review. J Neuropathol Exp Neurol 69:987-96 (2010) doi:10.1097/NEN.0b013e3181f2eafa
  Wortham NC and Proud CG. Biochemical effects of mutations in the gene encoding the alpha subunit of eukaryotic initiation factor (eIF) 2B associated with Vanishing White Matter disease. BMC Med Genet 16:64 (2015) PMID:26285592 [EIF2B1]
  van der Knaap MS et al. Mutations in each of the five subunits of translation initiation factor eIF2B can cause leukoencephalopathy with vanishing white matter. Ann Neurol 51:264-70 (2002) PMID:11835386 [VWM1 VWM3 VWM4]
  Leegwater PA et al. Subunits of the translation initiation factor eIF2B are mutant in leukoencephalopathy with vanishing white matter. Nat Genet 29:383-8 (2001) PMID:11704758 [VWM2 VWM5]
